Regulon: Mur regulon
Species: Nitrobacter winogradskyi Nb-255
Database: RegPrecise 3
Biological process: Manganese homeostasis
Effector: Iron ion, (Fe2+)
Regulator family: FUR
Regulator locus tag: Nwi_0013
Regulog: Mur - Rhizobiales
Regulator type: Transcription factor
Regulation mode: repressor
Size: 3 genes in 3 operons
Method: comparative genomics reconstruction; positions are relative to the first gene's start codon

Regulated operons:
- Nwi_3051. Site: CTTGCGAGGCATTCGCAAC at -64 (score 5). Genes: Nwi_3051: TonB-dependent receptor.
- mntH. Site: TTTGCAAATGAGTTGCAAT at -53 (score 5.8). Genes: mntH (Nwi_1912): Manganese transport protein MntH.
- irr1. Site: GTTGCGAAAAACTTGCATC at -95 (score 4.6). Genes: irr1 (Nwi_0035): Iron-responsive regulator Irr paralog.
